Aflatoxin B1 (part 1 of 2)
Rattus norvegicus, Comparative Toxicogenomics Database, MeSH D016604

Aflatoxin B1 results in increased expression of mRNA:
- A1bg, Abcg5, Abcg8, Ace2, Acsl3, Acsm2, Actrt3, Adamts5, Add3, Adgrf3, Adgrg2, Agtpbp1, Akap5, Akr1b10, Akr1b7, Akr1b15, Aldh18a1, Aldh1a2, Aldh1a7, Aldh3a1, Amhr2, Ankrd13d, Ankrd22, Ano1, Anxa13, Anxa8, Ap1s3, Apba2, Aqp5, Aqp7, Arhgap11a, Asf1b, Asns, Atp10a, Atp5if1, Atp6ap1l, Aurkb, Bard1, Bdh2, Bex1, Bex3, Bicc1, Bok, Brca2, Btc, Bub1, C1h11orf24, Ca2, Castor1, Ccdc34, Ccdc68, Ccdc82, Ccdc92, Ccl19, Ccn5, Ccna2, Ccne1, Ccne2, Clec4m, Cd24, Cd276, Cdc6, Cdca2, Cdca3, Cdca7, Cdcp1, Cdkn1c, Cdkn2c, Cdkn3, Cenpa, Cenpf, Cenpt, Cep55, Cep76, Ces1c, Cftr, Chaf1b, Chrm3, Cited1, Ckap2, Cldn6, Clec10a, Clec2d2, Clec2l, Clic5, Clspn, Cnksr1, Col14a1, Col4a3, Col4a4, Corin, Coro6, Cpa1, Cpxm2, Cryl1, Csmd1, Ctse, Ctsw, Cx3cl1, Cxcl13, Cxhxorf38, Cyp2b2, Cyp2e1, Cyp4f5, Cyria, Dars1, Dcaf12l1, Dcdc2a, Dclk1, Ddias, Ddr1, Defb1, Degs2, Depdc1b, Disp1, Dlgap5, Dmrta1, Dnaaf1, Dpep1, Dsn1, Dusp13b, Dync2li1, Dynlt1, E2f1, Efhc1, Efhc2, Efhd1, Egln3, Ehf, Eif4g3, Elavl2, Elfn1, Elovl7, Enpp5, Epb41l4a, Epcam, Epdr1, Ephb3, Ercc6l, Espl1, Evc, Evc2, Exosc9, Ezr, Fabp4, Fam111a, Siral2, Fam72a, Sack1d, Sack1f (PMID 23630614)
- Fancd2, Fbln1, Fbxo5, Fcrl2, Fgf1, Fignl1, Gca, Gclm, Gcnt3, Gfra3, Gins4, Giot1, Gipc2, Gja1, Glod5, Gna14, Gnai1, Gorab, Got1l1, Gpc3, Grid1, Grin2c, Gstm1, Gstt3, Gtse1, Gucy2c, H19, Hapln3, Hdgfl3, Hebp2, Heph, Hltf, Hmmr, Htatip2, Ica1, Id1, Ift56, Igsf1, Iqgap3, Itgb6, Kcnk4, Kif11, Kif15, Kif20b, Kif22, Kif23, Kifc1, Kit, Klf5, Klhl14, Kntc1, Krt19, Lamc2, Lif, Lpl, Lrrcc1, Ltbp2, Ly6i, Mad2l1, Man2b2, Map1b, Mastl, Mcm3, Mcm5, Mcm8, Melk, Mmd, Mmp12, Mmp2, Mns1, Morn5, Mrto4, Mthfd1l, Mthfd2, Mxd3, Mybl1, Myef2, Myh10, Myh14, N4bp3, Ncf2, Nck2, Ndc80, Nedd1, Nefl, Nefm, Nfs1, Nipal2, Nol3, Npy1r, Nr1d1, Nuf2, Nusap1, Ogdhl, Olfml1, Oscp1, Otud6b, P2rx1, Panx2, Pbk, Pbsn, Pcdh17, Pcdh19, Pclaf, Pcp4, Pcp4l1, Pdgfc, Pdgfd, Pdzk1ip1, Per3, Pfn1, Phf5a, Pir, Pkia, Pla2g7, Plcd4, Plk1, Plk4, Plk5, Plscr4, Pmch, Pnoc, Pold2, Pomc, Ppic, Ppm1j, Ppp1r1b, Prc1, Prdx4, Prnp, Prom1, Prr11, Prrg4, Psat1, Ptgis, Ptgr1, Ptprt, Ptprv, Pycr1, Rab19, Rab25, Racgap1, Rad18, Rad51, Reep6, Rflnb, Rgs10, Rhbg, Rhoc, Ropn1 (PMID 23630614)
- Rragb, Rrm2b, Rrn3, RT1-M4, RT1-M5, RT1-T24-1, Rtkn, S100g, Samd4a, Sanbr, Scn1a, Sema5a, Serbp1, Serinc2, Serpinb1a, Sgcb, Ska1, Slc16a5, Slc25a40, Slc35f2, Slc66a3, Slc7a11, Smc4, Snx10, Sorcs2, Sort1, Spag5, Spc25, Spint1, Spon1, Spsb1, Spta1, Suv39h1, Svop, Syn2, Tacc3, Taf1c, Tbc1d19, Tc2n, Tceal9, Tdrp, Tex21, Tex36, Tfec, Tff3, Tm6sf1, Tmc4, Tmem107, Tmem184c, Tmem72, Tnfrsf9, Top2a, Tox3, Tpd52l1, Tpx2, Trim16, Trim23, Trim37, Trim54, Trim59, Trip13, Trpm4, Tspan8, Ttc12, Ttc39a, Ttc9, Ttk, Ttll10, Tubb6, Tusc3, Ube2c, Ube2t, UGT1A6, Ugt2b7, Unc5b, Vav3, Vdr, Vldlr, Vrk2, Vsx1, Vwa7, Wdr35, Wdr54, Wnt4, Zfp347, Zfp367, Zmynd12, Zscan10 (PMID 23630614)
- Abca16, Abcg2, Abhd3, Acad8, Acad9, Acat2, Ackr3, Actg1, Adamts1, Adamts15, Adamts2, Adamtsl2, Adgrg5, Adora2a, Aldh4a1, Alox5, Amy1, Amz1, Angptl3, Apold1, Aqp1, Arhgef10l, Arl4c, Arl4d, Arrdc3, Asah2, Atox1, Atp5mk, Avpi1, B4galt5, Bambi, Bbc3, Bcar3, Bcl2l1, Bco1, Bhlhe40, Bmp10, Bphl, Btbd10, C18h18orf32, C1qtnf6, C7, C8h11orf65, C8h11orf71, Ca5b, Ca8, Cacnb2, Camsap2, Camta1, Catsperg, Catsperz, Cav2, Cbr4, Ccdc138, Ccdc146, Ccdc17, Ccdc9b, Ccl24, Ccl9, Ccn1, Ccn2, Cd300lf, Cdc42ep2, Cdhr2, Cdkl1, Cebpb, Cebpd, Cela1, Cenpm, Cers3, Cfap95, Chac1, Chrd, Col1a1, Commd3, Cops9, Coq10b, Cox5b, Cox7b, Cox8a, Crp, Csad, Csnk1g1, Csrnp1, Csrnp3, Cxcr4, Cycs, Cygb, Cyp26a1, Cyp2c22, Cyp2j10, Cyp4f17, Cyp4f39, Cystm1, Dap, Dcst1, Ddit3, Ddt, Des, Dio1, Dixdc1, Dnase2b, Dnmt1, Dph3, Dusp1, Dusp10, Dusp8, Dynlrb1, Dynlt3, Dzip1l, Eda2r, Egfl7, Enpp1, Enpp2, Erbb2, Errfi1, Ets2, Exoc4, F2r, F3, Fam20a, Fam43a, Fat1, Fbxl21, Fhl2, Fkbp10, Fn1, Fntb, Fosb, Foxf1, Frmd4b, Frzb, Fus, Gadd45g, Gas2, Gcfc2, Gck, Gem, Ggct, Gjb1, Glul, Gpd1, Gpx3, Gsn, Gsta4, Gstm2, Gstm3, Gstm4, Gstt1, Gypc, H1f0 (PMID 33354967)
- H3f3b, H4c8, Hat1, Hbegf, Hes1, Hes6, Heyl, Hip1r, Hlx, Hp, Hsd11b1, Hsd17b13, Id2, Ier2, Ier5l, Ifrd1, Igsf11, Il1a, Il1rn, Il36b, Insig1, Ints4, Irf2bp2, Itga6, Itga8, Jun, Jund, Kirrel1, Klb, Klf4, Klf6, Klhl26, Kxd1, Lactb, Lcn2, Lcn3, Lig4, Limk2, Lmcd1, Lrrc25, Lrrc4c, Ltbp1, Lum, Magee1, Map2, Map3k20, Metap1d, Mfge8, Mgp, Micall2, Mis12, Mix23, Mpc1, Mrps22, Mrps31, Mxi1, Mycbp, Myl6, Naa80, Nbl1, Ndufa10l1, Ndufa11, Ndufa8, Ndufb11, Ndufb2, Ndufb6, Ndufs4, Ndufs5, Nedd9, Nek6, Nelfe, Nenf, Nfe2l2, Nfkbia, Nfkbiz, Nipsnap3b, Nit2, Nme1, Nmi, Noct, Npr3, Nptx2, Nsun6, Nthl1, Nudcd2, Pamr1, Pck1, Pcolce, Pdlim1, Pdzd11, Perp, Pfkfb3, Phyhd1, Pias3, Pip4p2, Pitpnm3, Pla2g4b, Plaat3, Plod2, Pnrc1, Ppp1r14a, Ppp1r15a, Ppp1r3c, Prdm6, Pspc1, Pvt1, Rab4a, Rbbp8nl, Rbck1, Rccd1, Rdh5, Rem1, Rgs2, Rgs4, Rnf169, Rnf39, Rp1, Rpl11, Rpl19, Rpl37a, Rpl41, Rprm, Rps27a, RT1-CE5, S100a11, Sat1, Sdc4, Sik1, Skap2, Slc13a4, Slc23a4, Slc25a10, Slc25a25, Slc38a6, Smad7, Smim24, Sox17, Sox9, Spa17, Spry2, Spry4, Sri, St3gal4, St6galnac2, Stambpl1, Stxbp5l, Styx, Tcf24, Tcf7l2, Tdo2 (PMID 33354967)
- Tert, Tgif1, Thnsl2, Tinf2, Tmem198b, Tmem97, Tnfaip3, Tob1, Tp53inp1, Tpt1, Tpte2, Traf4, Trdmt1, Trib1, Trim7, Trpm3, Tvp23b, Uba5, Uba52, Ugt2b35, Vamp5, Vps36, Vwf, Wdr1, Wdr31, Wfikkn2, Ybx1-ps20, Yes1, Zfand4, Zfp36, Zfp36l1, Zfp862, Zfp958, Znf750, Zpbp, Zyx (PMID 33354967)
- A2m, Abcc4, Abcc9, Acsm2, Anxa1, Anxa5, Arhgap22, Basp1, Bcl2a1, Bcl2l11, Bcl3, Blnk, Ca2, Ccr1, Cd3e, Cd44, Cd46, Cdkn2b, Cdt1, Ch25h, Chi3l1, Chrdl1, Clec7a, Coro1a, Ctps1, Cx3cr1, Cxcl1, Cxcl16, Cxcl9, Cxcr3, Cyp2c24, Dctd, Dennd2d, Derl3, Dusp2, Ect2, Egr1, Emp1, Fblim1, Fcnb, Fos, Foxp2, Fzd6, Gadd45b, Gas7, Gbp5, Gfpt2, Gins1, Glb1l2, Gsta6, H1f5, Hjurp, Hs3st1, Il17rd, Il2rg, Incenp, Insyn1, Isg20, Itgbl1, Itpr3, Junb, Kcnj3, Kcnj8, Kif12, Kif18b, Kifc3, Klra1, Knl1, Knstrn, Krt20, Lck, Lilrb4, Lsp1, Lyz2, Maff, Mal, Mki67, Mst1r, Mt1a, Mvb12b, Ndrg1, Nek2, Nr4a1, Nrarp, Nt5dc2, Olr1, Osmr, P2ry10, Parpbp, Pdk3, Phlda1, Pkmyt1, Pla1a, Plaat1, Polq, Ppl, Prag1, Prss8, Ptk7, Ptpn22, Ptprcap, Ptprn, Pvr, Rab7b, Rap1gap, Rbp7, Rexo5, Rgs1, Rgs16, Rn45s, Rnd1, Rps2, Runx3, S100a10, S100a4, S100a6, S100a9, Scand1, Sctr, Sdr16c6, Serpinb8, Serpine1, Sfrp1, Slc1a5, Slc20a1, Slc25a24, Slc3a2, Slc7a1, Smo, Snx20, Sox4, Styxl1, Synj2, Synpo, Tacc2, Tcf19, Terc, Tes, Tfcp2l1, Tipin, Tlr5, Tnfrsf21, Troap, Tspan2, Tsx, Txnrd1, Ubd, Uhrf1, Xkr5, Zbp1 (PMID 25378103)
- Zfp951 (PMID 25378103)
- Aco1, Atf3, Ccnb1, Cct3, Cdk1, Cdk16, Cdk4, Cgrrf1, Cr1l, Cstb, Ctsd, Cxcl10, Ddah1, Ddx21, Dkc1, Dut, Eef1g, Eef2, Eif4ebp1, Fam162a, Gadd45a, Gclc, Grpel1, Gsr, Gss, Gsta2, H2az1, Hdc, Hmgb2, Hmox1, Hsf1, Hspa9, Hspb1, Hspe1, Ide, Igfbp1, Lgals3, Mcm6, Mt2, Myc, Nap1l1, Odc1, Pcna, Phgdh, Psma2, Psma4, Psma5, Psma7, Psmb1, Psmb3, Psmb4, Psmb5, Psmc1, Psmc2, Psmc4, Psmc5, Psmd1, Ptp4a1, Pttg1, Rheb, Rpl10, Rpl10a, Rpl13, Rpl15, Rpl17, Rpl23, Rpl6, Rpl7a, Rpl8, Rps15a, Rps24, Rps27l, Rps3, Rps4x, Rps7, Rpsa, Selenow, Stmn1, Tubb5, Vegfa, Zmat3 (PMID 15890375)
- App, Arsb, Btg3, Cdh13, Cotl1, Crlf2, Ddit4, Dus1l, Enc1, Frmd8, Fstl1, Fxyd3, Glrx3, Gria3, Hyal3, Lama5, Lgals2, Lgals3bp, Muc1, Mybl2, Nhej1, Nrcam, Nudt5, Phlda3, Plk2, Pln, Pmm1, Polr2i, Rab13, Slc6a8, Smarcd3, Spp1, Srxn1, Stk24, Sulf2 (PMID 22484513)
- Abcb1b, Akr7a3, Aldh1a1, Atp6v1d, Bax, Btg2, Ccnd1, Ccng1, Cdkn1a, Ces2, Cgref1, Cryab, Dcn, Ephx1, Gas6, Gdf15, Gsta5, Mdm2, Mgmt, Nqo1, Nrg1, Rhob, Rps19, Serpina7, Sptan1, Tap1, Timp1, Tmsb10, Tyms, UGT1A7 (PMID 14600272)
- Mir130b, Mir132, Mir143, Mir146a, Mir146b, Mir18a, Mir190b, Mir196a2, Mir196b, Mir200a, Mir200b, Mir205, Mir21, Mir214, Mir221, Mir222, Mir223, Mir23a, Mir27a, Mir34a, Mir34c, Mir363, Mir411, Mir582 (PMID 24472605)
- Acer2, Aen, Fas, Gpx2, Gsta3, Jam3, Lurap1l, Mok, Pla2g12a, Spn, Thyn1, Zfp189 (PMID 23385219)
- Ces2c, Cyp1a1, Cyp2c12, Dmbt1, Gstp1, Igfbp2, UGT2B17 (PMID 23052194)
- Abcc3, Adam8, Akr7a2, Ddit4l, Vxn (PMID 22545673)
- Alb, Ambp, Apoh, Gc (PMID 23288050)
- Chat, Cyp1a2, Ercc2 (PMID 26260870)
- Afp (PMID 11133813)
- Anxa2 (PMID 21813463)
- Casp3 (PMID 27288928)
- Slc2a1 (PMID 35608386)
- Tp53 (PMID 28442411)

Aflatoxin B1 results in decreased expression of mRNA:
- A1cf, Abcb10, Abcd2, Abhd14a, Abhd15, Abhd2, Acot2, Acot3, Acot4, Acox1, Acsf2, Acsl1, Actn1, Adgre1, Adh6, Adrb2, Ahcyl2, Ahsa1, Aifm2, Aig1, Akt1, Amot, Anxa3, Ap5b1, Aplp1, Apoa4, Apol9a, Arfgef2, Arhgef37, Arl6ip1, Atf5, Atf6, Atp2b1, Atp2c1, mt-Atp8, Atp8a2, Axl, Bbs9, Blk, Bnip3, C1qa, C1qb, C1qc, C2h4orf46, C3ar1, Fam194c, Cadm1, Ccdc93, Ccl6, Ccr5, Cct3, Cct6a, Cd200r1l, Cd22, Cd300lg, Cd4, Cd68, Cds2, Cebpzos, Celsr2, Cenpv, Cfp, Cidea, Clmn, Clybl, Cmklr1, Colgalt1, Coq10a, mt-Co3, Cpsf4, Cpt1b, Cpt2, Crebrf, Creg1, Creld1, Csf1r, Csgalnact1, Cstf2t, Ctdsp2, Ctss, Ctsz, Ctu1, Cxcl12, Cyb561a3, Cyp2j4, Cyp3a9, Cyp4v3, mt-Cytb, Dbp, Ddx19b, Dido1, Dmpk, Dmxl2, Dnajb2, Ech1, Eci1, Eci3, Ehhadh, Eif4a2, Eif4b, Eif4ebp2, Eif4g1, Elovl2, Epb41l3, Eqtn, F5, Fabp7, Fads6, Mims1, Fbxl18, Fbxo21, Fbxo44, Fcna, Fgf11, Flrt1, Fmo3, Fmo5, Fnip2, Folr2, Foxo4, Fpgs, Frat2, Ftcd, Fyco1, Fzd4, Gaa, Gan, Gas5, Gimap9, Gjc3, Glrx, Glt1d1, Gpank1, Gpld1, Grn, Gtf3c4, Hdc, Hectd4, Hhip, Hipk2, Hmox1, Homer2, Hpgds, Hsp90ab1, Hycc2, Icmt, Ifi47, Igtp, Immp2l, Impa2 (PMID 33354967)
- Inhbe, Inmt, Inpp5b, Ipo7, Irgm, Irgm2, Irgq, Itgb5, Itpk1, Itpr1, Kbtbd8, Kcna2, Kif21a, Klhl11, Klhl21, Layn, Lilra5, Lipa, Lsm11, Macrod1, Man1a1, Map7d1, Masp1, Mcf2l, Met, Mfsd12, Mga, Mgll, Mthfr, Myo18a, Myo9a, Nagpa, mt-Nd4, mt-Nd4l, mt-Nd5, Ndufa13, Nfkbib, Nipal1, Nkiras1, Nlrp12, Nprl2, Nrip3, Nudt7, Nup62, Nxpe5, Oas2, Oas3, Oplah, Ormdl3, Otud3, P2ry13, P2ry2, Paqr4, Pbx1, Pc, Pcdh1, Pcsk4, Pdia4, Pdk4, Pdxk, Pdxkl1, Pdxp, Peg3, Pif1, Pigt, Pigx, Pim2, Pink1, Pkd1, Plec, Plekhf1, Plod1, Pltp, Pm20d2, Pnpla7, Ppm1k, Praf2, Prdm11, Prkcb, Prob1, Prune2, Psmd1, Psmd12, Psmd14, Psmd3, Ptger3, Ptgfr, Ptgs1, Ptma, Ptprs, Pus10, Rangrf, Rasal2, Rbak, Rgs18, Rgs3, Rhpn1, Rnase13, Rnpc3, Ro60, RT1-M2, RT1-S3, Sall4, Samd1, Sbf1, Scube3, Sdc3, Sel1l3, Sertad3, Sfxn5, Siglec1, Slc11a1, Slc12a2, Slc16a10, Slc17a5, Slc22a5, Slc22a7, Slc25a20, Slc25a42, Slc27a4, Slc2a6, Slc35c1, Slc40a1, Slc66a1, Slc66a2, Smg5, Snx11, Snx15, Sox18, Sphk2, Spmip8, St6galnac4, St6galnac6, Stk40, Sts, Sult2a1, Syne3, Tango6, Tbc1d4, Tef, Tent5c, Tfdp2, Tgm1, Tgoln2, Tiam1, Timd4, Timm29, Tlcd1, Tlr4, Tmco4 (PMID 33354967)
- Tmed5, Tmem102, Tmem14c, Tmem80, Tmt1a, Tnfaip8l2, Triap1, Trib3, Trim25, Tsc1, Tspan4, Tssk4, Twnk, Ube3b, Ubqln2, Ubr2, Ubr3, Usp31, Vamp1, Vkorc1l1, Xiap, Xk, Xpnpep3, Ywhag, Zbed6, Zbtb26, Zc3hav1, Zc3hav1l, Zdhhc23, Zfat, Zfc3h1, Zfp106, Zfp169, Zfp281, Zfp318, Zfp319, Zfp358, Zfp37, Zfp394, Zfp455, Zfp496, Zfp623, Zfp764, Zfp772, Zfpl, Zgrf1, Zhx3, Zkscan5, Zkscan8, Znf235, Znf48, Znf768, Znfx1, Zwint (PMID 33354967)
- Acsbg1, Akr7a2, Atxn1, C10h5orf15, C6, Cd163, Cfd, Cfh, Chodl, Cish, Clec4f, Clu, Cpb1, Crabp2, Csrp1, Cxcl1, Cyp2c7, Cyp4a8, Dab1, Ddhd1, Eml4, Eno3, Eya2, Fbxw2, Gdnf, Gria2, Grin2c, Gstp3, Gzmc, Hacl1, Hsd11b2, Hsd17b6, Inhba, Inhbc, Insig1, Kcnh7, Klhdc8a, Kyat3, Lepr, Lpo, Lrtm2, Me3, Nek7, Ntsr1, Cpq, Pld3, Plppr1, Rbm39, Rnf144b, Rsrp1, RT1-CE3, Rtn3, Scrn1, Serpina6, Sez6, Sost, Stac3, Tmem178b, Tmprss6, Tor3a, Vsig4, Wwox, Zbtb45 (PMID 23630614)
- Mir1, Mir101-2, Mir122, Mir130a, Mir140, Mir144, Mir145, Mir192, Mir193a, Mir195, Mir19a, Mir203, Mir20a, Mir210, Mir22, Mir24-1, Mir26a1, Mir26b, Mir27b, Mir293, Mir29a, Mir29b2, Mir29c, Mir301a, Mir30a, Mir30d, Mir30e, Mir31, Mir32, Mir33, Mir338, Mir365b, Mir375, Mir378, Mir451a, Mir455, Mir463, Mir466b-1, Mir471, Mir497, Mir499a, Mir505, Mir547, Mir671, Mir7-1, Mir743a, Mir743b, Mir802, Mir871, Mir872, Mir880, Mir881, Mir99a, Mirlet7f2 (PMID 24472605)
- Adora3, Ccl3, Ccl7, Cd5l, Cndp1, Cyp4a2, Dnase2b, Fcna, G0s2, Gulp1, Icam5, Irs3, Kcnn2, Lime1, Plppr1, Ltc4s, Marco, Mtmr7, Or10aa1, Or9s13, Rp9, Scd, Slc25a30, St8sia6, Zfp64 (PMID 25378103)
- Apex1, Cdc20, Dpyd, Dusp6, Fkbp4, Fn1, H2ax, Hsph1, Igfbp3, Npm1, Nupr1, Obp3, Psma1, Rb1, Tat, Timm10b, Top2a, Tsc22d1, Tuba1c, Xdh (PMID 15890375)
- Bhmt, Gnmt, Mat1a, Mt1a, Mt2, Oat (PMID 14600272)
- Akr1c1, Clk1, Gls2, Mmd2, Rpl22l1 (PMID 22484513)
- Bdnf, Cdkn1a, Chrna7, Drd2 (PMID 26260870)
- Cat, Gpx1, Sod1 (PMID 28442411)
- Acly, Fasn (PMID 23385219)
- Bcl2 (PMID 27288928)
- Cdkn1b (PMID 34015426)
- Fhit (PMID 22545673)

Aflatoxin B1 results in increased mutagenesis of gene:
- 4930488N24Rikl, Abcg3l3, Ahcy, Aldoa, Alox15b, Bdp1, C3ORF80, Cct6a, Copb1, Cst9l, Derl1, Diaph1, Dipk2a, Dph1, Fdps, Flvcr1, Gsap, Hnrnpa1, Hsd3b2, Kansl1, Lad1, Lca5, Lmtk2, Mcm8, Mmp10, Myb, Oas1f, Or13a27e, Or13c7d, Or1j4, Or2t44b, Or4p20b, Or51k1, Peak1, Pik3c3, Pkd1l3, Rpl17-ps16, Rpl29, Rpl37a, Rptn, Slc22a5, Srsf5, Surf6, Tbck, Tgap1, Thrap3, Tle5, Tpp1, Tspyl4, Vom2r24, Vom2r75, Wac, Wdr46, Zdhhc3, Zfp51 (PMID 36908029)

Aflatoxin B1 results in increased expression of protein:
- Acsl4, Hspb1, Steap3 (PMID 34116104)
- Afp, Il6 (PMID 28442411)
- Abcb1b (PMID 22084566)
- Cyp11a1 (PMID 24373827)
- Gpt (PMID 23423819)
- Tp53 (PMID 28181396)

Aflatoxin B1 results in decreased expression of protein:
- Ar, Hsd17b3, Star (PMID 24373827)
- Alb (PMID 27288928)
- Cdkn1b (PMID 34015426)
- Gpx4 (PMID 34116104)
- Nfe2l2 (PMID 25154877)

Aflatoxin B1 results in increased activity of protein:
- Cyp1a1, Ugt1a1 (PMID 20015472)
- Ahr (PMID 25449202)
- Cat (PMID 20015463)
- Got1 (PMID 35608386)
- Gpt (PMID 27288928)

Aflatoxin B1 affects the expression of mRNA:
- Cxcl1, Grin2c, Wwox (PMID 22545673)
- Ccl2 (PMID 25378103)

Aflatoxin B1 results in decreased activity of protein:
- Gpx1, Gsr (PMID 25154877)
- Cat (PMID 20112103)

Aflatoxin B1 results in increased expression of protein modified form:
- Mapk1, Mapk3 (PMID 24373827)

Aflatoxin B1 affects the methylation of gene:
- Mlh3, Plppr2 (PMID 29381301)

Aflatoxin B1 results in decreased secretion of protein:
- Alb (PMID 15772367)

Aflatoxin B1 results in decreased expression of protein modified form:
- Igf1r (PMID 24373827)

Interactions in context:
- [sulforaphane co-treated with Aflatoxin B1] affects the expression of A1CF mRNA (PMID 25450479)
- [Aflatoxin B1 co-treated with Ethanol] results in increased expression of ABCB1 mRNA (PMID 35608386)
- Sildenafil Citrate inhibits the reaction [[Aflatoxin B1 co-treated with Ethanol] results in increased expression of ABCB1 mRNA] (PMID 35608386)
- [sulforaphane co-treated with Aflatoxin B1] affects the expression of ABCB1A mRNA (PMID 25450479)
- [Aflatoxin B1 co-treated with Ethanol] results in increased expression of ABCG2 mRNA (PMID 35608386)
- Sildenafil Citrate inhibits the reaction [[Aflatoxin B1 co-treated with Ethanol] results in increased expression of ABCG2 mRNA] (PMID 35608386)
- Tadalafil inhibits the reaction [[Aflatoxin B1 co-treated with Ethanol] results in increased expression of ABCG2 mRNA] (PMID 35608386)
- [sulforaphane co-treated with Aflatoxin B1] affects the expression of ACLY mRNA (PMID 25450479)
- [sulforaphane co-treated with Aflatoxin B1] affects the expression of ACOT1 mRNA (PMID 25450479)
- [sulforaphane co-treated with Aflatoxin B1] affects the expression of ACOT2 mRNA (PMID 25450479)
- [2-hydroxy-4-methylselenobutanoic acid results in increased abundance of Selenium] inhibits the reaction [Aflatoxin B1 results in increased expression of ACSL4 protein] (PMID 34116104)
- ebselen inhibits the reaction [Aflatoxin B1 results in increased expression of AFP mRNA] (PMID 11133813)
- AKR7A3 protein affects the metabolism of Aflatoxin B1 (PMID 8395332)
- AKR7A3 protein results in decreased susceptibility to Aflatoxin B1 (PMID 8395332)
- AKR7A3 protein results in increased reduction of Aflatoxin B1 metabolite (PMID 19168568)
- [Aflatoxin B1 co-treated with Ethanol] results in increased expression of AKT1 mRNA (PMID 35608386)
- Sildenafil Citrate inhibits the reaction [[Aflatoxin B1 co-treated with Ethanol] results in increased expression of AKT1 mRNA] (PMID 35608386)
- Tadalafil inhibits the reaction [[Aflatoxin B1 co-treated with Ethanol] results in increased expression of AKT1 mRNA] (PMID 35608386)
- [Aflatoxin B1 co-treated with Buthionine Sulfoximine] results in increased expression of ALB mRNA (PMID 23288050)
- [Curcumin analog co-treated with Hydrogels] inhibits the reaction [Aflatoxin B1 results in decreased expression of ALB protein] (PMID 27288928)
- [Aflatoxin B1 co-treated with Buthionine Sulfoximine] results in increased expression of AMBP mRNA (PMID 23288050)
- [Aflatoxin B1 co-treated with Buthionine Sulfoximine] results in increased expression of APOH mRNA (PMID 23288050)
- [Curcumin analog co-treated with Hydrogels] inhibits the reaction [Aflatoxin B1 results in increased expression of BAX mRNA] (PMID 27288928)
- [Curcumin analog co-treated with Hydrogels] inhibits the reaction [Aflatoxin B1 results in decreased expression of BCL2 mRNA] (PMID 27288928)
- [sulforaphane co-treated with Aflatoxin B1] affects the expression of CASK mRNA (PMID 25450479)
- [Curcumin analog co-treated with Hydrogels] inhibits the reaction [Aflatoxin B1 results in increased expression of CASP3 mRNA] (PMID 27288928)
- [Aflatoxin B1 co-treated with Ethanol] results in decreased expression of and results in decreased activity of CAT protein (PMID 32894639)
- [Aflatoxin B1 co-treated with fumonisin B1] results in increased activity of CAT protein (PMID 20015463, 28181396)
- Benzopyrans inhibits the reaction [Aflatoxin B1 results in decreased activity of CAT protein] (PMID 25154877)
- Curcumin inhibits the reaction [Aflatoxin B1 results in decreased activity of CAT protein] (PMID 20112103)
- Resveratrol inhibits the reaction [[Aflatoxin B1 co-treated with Ethanol] results in decreased expression of and results in decreased activity of CAT protein] (PMID 32894639)
- [sulforaphane co-treated with Aflatoxin B1] affects the expression of CPT1A mRNA (PMID 25450479)
- [sulforaphane co-treated with Aflatoxin B1] affects the expression of CRAT mRNA (PMID 25450479)
- Curcumin inhibits the reaction [Aflatoxin B1 results in increased activity of CYP1A1 protein] (PMID 20015472)
- CYP2B1 protein affects the metabolism of and results in increased activity of Aflatoxin B1 (PMID 10357798)
- CYP2B1 protein results in increased susceptibility to Aflatoxin B1 (PMID 2125692)
- CYP2C11 protein results in increased activity of Aflatoxin B1 (PMID 11346484)
- CYP3A2 protein results in increased activity of Aflatoxin B1 (PMID 11346484)
- [sulforaphane co-treated with Aflatoxin B1] affects the expression of DEDD mRNA (PMID 25450479)
- [sulforaphane co-treated with Aflatoxin B1] affects the expression of DLAT mRNA (PMID 25450479)
- [sulforaphane co-treated with Aflatoxin B1] affects the expression of DLG1 mRNA (PMID 25450479)
- [sulforaphane co-treated with Aflatoxin B1] affects the expression of ECH1 mRNA (PMID 25450479)
- [sulforaphane co-treated with Aflatoxin B1] affects the expression of ELOVL6 mRNA (PMID 25450479)
- Aflatoxin B1 results in decreased expression of and results in decreased activity of EPHA1 protein (PMID 25154877)
- Benzopyrans inhibits the reaction [Aflatoxin B1 results in decreased expression of and results in decreased activity of EPHA1 protein] (PMID 25154877)
- [sulforaphane co-treated with Aflatoxin B1] affects the expression of ERF mRNA (PMID 25450479)
- [sulforaphane co-treated with Aflatoxin B1] affects the expression of FASN mRNA (PMID 25450479)
- [sulforaphane co-treated with Aflatoxin B1] affects the expression of FNDC3B mRNA (PMID 25450479)
- [sulforaphane co-treated with Aflatoxin B1] affects the expression of FOXA3 mRNA (PMID 25450479)
- [Aflatoxin B1 co-treated with Buthionine Sulfoximine] results in increased expression of GC mRNA (PMID 23288050)
- Sildenafil Citrate inhibits the reaction [Aflatoxin B1 results in increased activity of GOT1 protein] (PMID 35608386)
- Tadalafil inhibits the reaction [Aflatoxin B1 results in increased activity of GOT1 protein] (PMID 35608386)
- [Aflatoxin B1 co-treated with Ethanol] results in increased expression of GPT protein (PMID 32894639)
- [Curcumin analog co-treated with Hydrogels] inhibits the reaction [Aflatoxin B1 results in increased activity of GPT protein] (PMID 27288928)
- [Resveratrol co-treated with Niacinamide] inhibits the reaction [[Aflatoxin B1 co-treated with Ethanol] results in increased expression of GPT protein] (PMID 32894639)
- Resveratrol inhibits the reaction [[Aflatoxin B1 co-treated with Ethanol] results in increased expression of GPT protein] (PMID 32894639)
- Sildenafil Citrate inhibits the reaction [Aflatoxin B1 results in increased activity of GPT protein] (PMID 35608386)
- Tadalafil inhibits the reaction [Aflatoxin B1 results in increased activity of GPT protein] (PMID 35608386)
- [sulforaphane co-treated with Aflatoxin B1] affects the expression of GPT2 mRNA (PMID 25450479)
- Benzopyrans inhibits the reaction [Aflatoxin B1 results in decreased activity of GPX1 protein] (PMID 25154877)
- Benzopyrans inhibits the reaction [Aflatoxin B1 results in decreased activity of GSR protein] (PMID 25154877)
- [Ethanol co-treated with Aflatoxin B1] results in decreased expression of GSR protein (PMID 32894639)
- [Niacinamide co-treated with Resveratrol] inhibits the reaction [[Ethanol co-treated with Aflatoxin B1] results in decreased expression of GSR protein] (PMID 32894639)
- Resveratrol inhibits the reaction [[Ethanol co-treated with Aflatoxin B1] results in decreased expression of GSR protein] (PMID 32894639)
- GSTA5 protein results in decreased activity of Aflatoxin B1 (PMID 11346484)
- GSTA5 protein results in decreased susceptibility to Aflatoxin B1 (PMID 12388831, 8051171, 8625305)
- Aflatoxin B1 results in decreased expression of and results in decreased activity of GSTP1 protein (PMID 25154877)
- Benzopyrans inhibits the reaction [Aflatoxin B1 results in decreased expression of and results in decreased activity of GSTP1 protein] (PMID 25154877)
- [Ethanol co-treated with Aflatoxin B1] results in increased expression of GSTP1 protein (PMID 32894639)
- [Niacinamide co-treated with Resveratrol] inhibits the reaction [[Ethanol co-treated with Aflatoxin B1] results in increased expression of GSTP1 protein] (PMID 32894639)
- Resveratrol inhibits the reaction [[Ethanol co-treated with Aflatoxin B1] results in increased expression of GSTP1 protein] (PMID 32894639)
- GSTT1 protein affects the metabolism of and results in decreased activity of Aflatoxin B1 metabolite (PMID 8951341)
- GSTT2 protein affects the metabolism of and results in increased oxidation of Aflatoxin B1 (PMID 8951341)
- [sulforaphane co-treated with Aflatoxin B1] affects the expression of HAMP mRNA (PMID 25450479)
- [Aflatoxin B1 co-treated with Ethanol] results in increased expression of HIF1A protein (PMID 35608386)
- Sildenafil Citrate inhibits the reaction [[Aflatoxin B1 co-treated with Ethanol] results in increased expression of HIF1A protein] (PMID 35608386)
- Tadalafil inhibits the reaction [[Aflatoxin B1 co-treated with Ethanol] results in increased expression of HIF1A protein] (PMID 35608386)
- [Aflatoxin B1 co-treated with caryophyllene] results in increased expression of IKBKB protein (PMID 34506763)
- [Aflatoxin B1 co-treated with caryophyllene] results in increased expression of KEAP1 protein (PMID 34506763)
- [sulforaphane co-treated with Aflatoxin B1] affects the expression of KLF9 mRNA (PMID 25450479)
- [sulforaphane co-treated with Aflatoxin B1] affects the expression of KNG1 mRNA (PMID 25450479)
- [Aflatoxin B1 co-treated with Ethanol] results in increased expression of LDHA mRNA (PMID 35608386)
- Sildenafil Citrate inhibits the reaction [[Aflatoxin B1 co-treated with Ethanol] results in increased expression of LDHA mRNA] (PMID 35608386)
- Tadalafil inhibits the reaction [[Aflatoxin B1 co-treated with Ethanol] results in increased expression of LDHA mRNA] (PMID 35608386)
- [sulforaphane co-treated with Aflatoxin B1] affects the expression of MDH1 mRNA (PMID 25450479)
- [sulforaphane co-treated with Aflatoxin B1] affects the expression of ME3 mRNA (PMID 25450479)
- [sulforaphane co-treated with Aflatoxin B1] affects the expression of MNAT1 mRNA (PMID 25450479)
- [sulforaphane co-treated with Aflatoxin B1] affects the expression of MYBL2 mRNA (PMID 25450479)
- [Aflatoxin B1 co-treated with Ethanol] results in increased expression of MYC mRNA (PMID 35608386)
- Sildenafil Citrate inhibits the reaction [[Aflatoxin B1 co-treated with Ethanol] results in increased expression of MYC mRNA] (PMID 35608386)
- Tadalafil inhibits the reaction [[Aflatoxin B1 co-treated with Ethanol] results in increased expression of MYC mRNA] (PMID 35608386)
- [Aflatoxin B1 co-treated with caryophyllene] results in increased expression of NFE2L2 protein (PMID 34506763)
- Benzopyrans inhibits the reaction [Aflatoxin B1 results in decreased expression of NFE2L2 protein] (PMID 25154877)
